Ortholog: microRNA 497
KEGG ortholog K16990
Symbol: MIR497

Genes in model organisms:
- Homo sapiens (human): MIR497
- Rattus norvegicus (rat): Mir497
